Curated chemical-gene interactions, Comparative Toxicogenomics Database
Organism: Gallus gallus

Effects on cell and tissue processes:
- [bisphenol A affects cholesterol metabolic process] which results in decreased abundance of the compound, in Serum (PMID 37454720)
- [bisphenol A affects cholesterol metabolic process] which results in decreased abundance of the compound, in Liver (PMID 37454720)
- [Ammonia results in increased regulation of high-density lipoprotein particle assembly] which results in increased abundance of the compound, in Plasma (PMID 29285805)

Compound: Cholesterol, HDL (MeSH D008076)
